Pathway figure: Repurposing Oxiconazole against Colorectal Cancer via PRDX2-mediated Autophagy Arrest
Paper: Repurposing Oxiconazole against Colorectal Cancer via PRDX2-mediated Autophagy Arrest. Jinyu Shi, et al. Int J Biol Sci. 2022;18(9):3747-3761. PMC9254464, F7
Automatic matches of the figure's words to Homo sapiens gene names (unchecked): MTOR, PRDX2, RAB7A

Caption: A proposed model of the anti-CRC effects of Oxiconazole. OXI triggers the downregulation of PRDX2 to initiate autophagy by inactivating the Akt/mTOR pathway and inhibit RAB7A-mediated fusion of autophagosome and lysosome, which results in accumulation of autophagosomes and subsequent growth suppression of CRC cells.
